Disturbance of DFC signaling pathways results in disorders of osteoclast differentiation
Abnormal dental follicle cells: A crucial determinant in tooth eruption disorders (Review). Jiahao Chen, et al. Mol Med Rep. 2024 Sep;30(3). PMC11284857, F3

Disturbance of DFC signaling pathways results in disorders of osteoclast differentiation. The depicted regions in this figure are primarily situated within the crown dental follicle tissue. Wnt/β-catenin signaling pathway: Activation of the Wnt/β-catenin pathway leads to an upregulation of OPG expression, which subsequently inhibits osteoclast differentiation. TGF-β signaling pathway: Deficiency of Tgfbr2 receptor in DFCs inhibits osteoclast differentiation. BMP signaling pathway: Suppression of BMP1, TLL1 and Msx2 proteins associated with this pathway inhibit osteoclast differentiation. BMP, bone morphogenetic protein; DFC, dental follicle cell; Msx2, muscle segment homeobox like 2; OPG, osteoprotegerin; Tgfbr2, TGF-β type 2 receptor

Candidate Homo sapiens genes, from OCR of the figure and alias matching: TLL1, TGFBR2, MSX2
